Text mining of the figure suggests these Homo sapiens genes: SPO11, DMC1, RAD51
Text mining of the figure suggests these Mus musculus genes: Spo11, Dmc1, Rad51

Caption: The DSBR and SDSA meiotic recombination models. Single strands of DNA are shown as either green (parent 1) or yellow (parent 2) rods. The Spo11 complex initiates programmed DSBs. DSBs are resected 5’ to 3’ to produce single ssDNA tails. ssDNA tails invade the homologous template which is aided by the ssDNA filament forming proteins Dmc1 and Rad51. At this stage, intermediates can undergo DSBR (left), which is thought to produce primarily COs or SDSA (right), which only produces NCOs. Also shown is a pathway (center) describing aberrant JMs, that are hypothesized to either be resolved back to the strand invasion stage by Sgs1 or resolved as COs by the Mus81-Eme1 heterodimer []. In the DSBR pathway, strand invasion complexes are stabilized (possibly by ZMM proteins) to form SEIs. Prior to stabilization, Sgs1 could wire SEIs back to the strand invasion stage [, ]. The displaced strand, called a D-loop is captured by the resected break of opposite homolog and subsequent DNA synthesis results in a dHJ intermediate. This intermediate is resolved as a CO upon appropriate resolution of the two HJs. in the SDSA pathway, the invading strand dissociates after a patch of DNA synthesis. This strand then re-anneals to the original parent, resulting in repair of the DSB and a patch of heteroduplex DNA. This pathway is always resolved as a NCO, but it can result in GC.
Paper: Genetic Interference: Don’t Stand So Close to Me. Luke E Berchowitz, et al. Curr Genomics. 2010 Apr;11(2):91-102. PMC2874225, F1
Pathway figure: The DSBR and SDSA meiotic recombination models
